TAAR8 (trace amine associated receptor 8)
Signalling relations curated in SPIKE. Organism: Homo sapiens.

- Member of: Rhodopsin-alpha (family)